# BIM 23052
Type: peptide

Targets:
1. SST1 receptor [SSTR1] (agonist, full agonist; pKi 8.2-8.6; human; PMID 8769372, 9650799, 10598788)
2. SST2 receptor [SSTR2] (agonist, full agonist; pKi 8.1-8.8; human; PMID 8769372, 9650799, 10598788, 9652348)
3. SST3 receptor [SSTR3] (agonist, full agonist; pKi 8.4-9.7; human; PMID 8769372, 9650799, 10598788)
4. SST3 receptor [Sstr3] (agonist, full agonist; pKi 8.5; rat; PMID 9600011)
5. SST3 receptor [Sstr3] (agonist, full agonist; pIC50 9.4; mouse; PMID 8100350)
6. SST4 receptor [Sstr4] (agonist, full agonist; pIC50 8.1; rat; PMID 9166718)
7. SST4 receptor [SSTR4] (agonist, full agonist; pKi 8.2-8.6; human; PMID 9650799)
8. SST5 receptor [SSTR5] (agonist, full agonist, selective; pKi 7.4-9.6; human; PMID 9650799, 10598788, 9600011, 9652348)
9. SST5 receptor [Sstr5] (agonist, full agonist; pKi 8.6; rat; PMID 9600011)